Relations of Homo sapiens NT5E in HumanCyc, through Pathway Commons
Pathway Commons derived these pairs by rule from the database's reactions. Any PMIDs belong to those reactions, and may not test the pair.

NT5E catalyses a step that follows the step catalysed by AACS; AARS1; AARS2; ACSBG1; ACSBG2; ACSF3 [PMID 21846720]; ACSL1 [PMID 10548543]; ACSL3; ACSL6 [PMID 15655248]; ACSM1 [PMID 10434065, 11470804]; ACSM3; ACSM4; ACSM5; ACSM6; ACSS1; ACSS2 [PMID 10843999]; ACSS3; ADPGK; ADPRM; ADSL [PMID 16973378]; APRT [PMID 7056730]; ASNS [PMID 2564390]; ASS1 [PMID 518841, 6766737]; BPNT1 [PMID 10224133]; BPNT2 [PMID 21549350].
NT5E catalyses a step that follows the step catalysed by CARS1; CARS2; CTU1 [PMID 19151091]; CTU2 [PMID 19151091]; DARS1; DARS2; EARS2; ENPP1; ENPP3; ENTPD1 [PMID 8529670, 8955160]; ENTPD3; ENTPD8; EPRS1 [PMID 1556743, 1988429, 2227938, 3290852, 8188258]; FARS2; FARSA; FARSB; FHIT; GARS1; GMPS [PMID 8089153]; GPHN [PMID 11095995]; HARS1; HARS2; IARS1; IARS2; KARS1.
NT5E catalyses a step that follows the step catalysed by LARS1; LARS2; MARS1; MARS2; NADSYN1 [PMID 12547821]; NAMPT [PMID 16783377]; NARS1; NARS2; NUDT5; NUDT9; PARS2; PPCS [PMID 11923312]; PRPS1 [PMID 8253776]; PRPS1L1; PRPS2 [PMID 8253776]; QARS1; RARS1; RARS2; SARS1; SARS2; SEPHS1; SEPHS2; SLC27A2 [PMID 10198260, 21683154]; SLC27A4 [PMID 15653672]; SLC27A5.
NT5E catalyses a step that follows the step catalysed by TARS1; TARS2; TARS3; TKFC [PMID 4688871]; TPK1; TRPM2; VARS1; VARS2; WARS1; WARS2; YARS1; YARS2.
NT5E controls consumption of NMN(-) [PMID 1637327, 2129526, 21933152]; nucleoside 5'-monophosphate.
NT5E controls production of N-ribosylnicotinamide [PMID 1637327, 2129526, 21933152]; ribonucleoside.